# BRAF-RAF1 complex, RAS stimulated

Organism: Homo sapiens
Source: CORUM
Cell line: Cos cells, in vitro
Purification: anti tag coimmunoprecipitation
Reference: PMID 16364920

The authors found that C-RAF (RAF1) binds to B-RAF only under activating conditions, whereas mutant B-RAF binds to C-RAF constitutively. Additionally they showed that wild-type B-RAF can also activate C-RAF, but C-RAF does not activate B-RAF (PMID: 16364920). The BRAF-RAF1 heterodimer has elevated kinase activity compared to the respective monomers or homodimers and heterodimerizyation is enhanced by 14-3-3 proteins and mitogens independently of ERK (PMID: 16508002).

Subunits (2):
- BRAF (B-Raf proto-oncogene, serine/threonine kinase): Serine/threonine-protein kinase B-raf
- RAF1 (Raf-1 proto-oncogene, serine/threonine kinase): RAF proto-oncogene serine/threonine-protein kinase

Functions: protein serine/threonine kinase activity; regulation of cell population proliferation; regulation of MAPK cascade
Drugs: Vemurafenib, dabrafenib, sorafenib (PMID: 26343583), encorafenib (PMID: 31453322), regorafenib (PMID: 30679688) all induce BRAF/CRAF heterodimerization and RAF1 dimerization. In melanoma A375 and colorectal Colo205 cells with BRAF V600E mutation, vemurafenib, and dabrafenib inhibit downstream signaling and tumor growth. However, in wild-type RAF cells, vemurafenib, and dabrafenib paradoxically activate downstream signaling and promote tumor growth (PMID: 26343583). By binding of the inhibitor to one RAF protomer the dimerization of the other protomer is activated (PMID: 32922659; 29343524).
